# NrdR - Bifidobacteriaceae

Organism: Bifidobacteriaceae
Source: RegPrecise 3
Regulator type: Transcription factor
Regulation mode: repressor
Genomes: Bifidobacterium longum NCC2705 (6 genes); Bifidobacterium adolescentis ATCC 15703 (2 genes); Bifidobacterium longum subsp. infantis ATCC 15697 (6 genes); Bifidobacterium bifidum NCIMB 41171 (6 genes); Bifidobacterium dentium Bd1 (3 genes); Bifidobacterium animalis subsp. lactis AD011 (6 genes); Bifidobacterium breve DSM 20213 (6 genes); Bifidobacterium angulatum DSM 20098 (2 genes); Gardnerella vaginalis 409-05 (6 genes); Bifidobacterium gallicum DSM 20093 (2 genes)
Most common sites: CCACTACATATAGTGC, ACCCTATAAATAGTTC, ACCCTATATCTAGGTT, GCACTAGATATAGGGG, ACACTACATTTAGTGC, TCACTATATCTAGGTT

Regulated gene orthologs, most conserved first:
- nrdD (Ribonucleotide reductase of class III (anaerobic), large subunit (EC 1.17.4.2)): 10 of 10 genomes (BL1752, BAD_1216, Blon_0612, BbifN4_010100001805, BDP_1694, BLA_0521, BIFBRE_00457, BIFANG_00874, HMPREF0424_1125, BIFGAL_00567)
- nrdG (Ribonucleotide reductase of class III (anaerobic), activating protein (EC 1.97.1.4)): 10 of 10 genomes (BL1753, BAD_1215, Blon_0613, BbifN4_010100001810, BDP_1693, BLA_0520, BIFBRE_00458, BIFANG_00875, HMPREF0424_1124, BIFGAL_00566)
- nrdH (Glutaredoxin-like protein NrdH, required for reduction of Ribonucleotide reductase class Ib): 7 of 10 genomes (BL0668, Blon_2480, BbifN4_010100007467, BDP_0182, BLA_0313, BIFBRE_00660, HMPREF0424_0179)
- nrdI (Ribonucleotide reduction protein NrdI): 6 of 10 genomes (BL0669, Blon_2479, BbifN4_010100007462, BLA_0312, BIFBRE_00659, HMPREF0424_0178)
- nrdE (Ribonucleotide reductase of class Ib (aerobic), alpha subunit (EC 1.17.4.1)): 6 of 10 genomes (BL0670, Blon_2478, BbifN4_010100007457, BLA_0311, BIFBRE_00658, HMPREF0424_0177)
- nrdF (Ribonucleotide reductase of class Ib (aerobic), beta subunit (EC 1.17.4.1)): 6 of 10 genomes (BL0671, Blon_2477, BbifN4_010100007452, BLA_0310, BIFBRE_00657, HMPREF0424_0176)

Biological process: Deoxyribonucleotide biosynthesis
Effector: Deoxyribonucleotides
Regulator family: NrdR
